MNXR97651: DUTP transport via dGDP antiport

Reaction: dGDP [side 1] + dUTP [side 2] = dGDP [side 2] + dUTP [side 1]
Mass and charge balanced. Transport between compartments.
Compounds:
- dGDP (MNXM436; chebi:58595), C10H12N5O10P2, charge -3, SMILES NC1=NC2=C(N=CN2[C@H]2C[C@H](O)[C@@H](COP(=O)([O-])OP(=O)([O-])[O-])O2)C(=O)N1
- dUTP (MNXM452; chebi:61555), C9H11N2O14P3, charge -4, SMILES O=C1C=CN([C@H]2C[C@H](O)[C@@H](COP(=O)([O-])OP(=O)([O-])OP(=O)([O-])[O-])O2)C(=O)N1

The same reaction in each source database:
- BiGG DNDPt39m (DUTP transport via dGDP antiport): DGDP C10H12N5O10P2 [cytosol] + DUTP C9H11N2O14P3 [mitochondrion] = DUTP C9H11N2O14P3 [cytosol] + DGDP C10H12N5O10P2 [mitochondrion]
- VMH DNDPt39m: dGDP [mitochondrion] + dUTP [cytosol] => dGDP [cytosol] + dUTP [mitochondrion]
